RPE (ribulose-5-phosphate-3-epimerase)
Signalling relations curated in SPIKE. Organism: Homo sapiens.

- Interacts with: RPE (Y2H) [PMID 16189514]; RPE (Y2H) [PMID 16189514]; EXOSC10 (Y2H) [PMID 17145710]